MNXR166325: amine sulfotransferase

Reaction: adenosine 3',5'-bisphosphate + a sulfamate = 3'-phosphoadenylyl sulfate + a primary amine
Not balanced or not checked.
Compounds:
- adenosine 3',5'-bisphosphate (MNXM1103458; chebi:58343), C10H11N5O10P2, charge -4, SMILES NC1=NC=NC2=C1N=CN2[C@@H]1O[C@H](COP(=O)([O-])[O-])[C@@H](OP(=O)([O-])[O-])[C@H]1O
- a sulfamate (MNXM732610; chebi:131822), H4NO3S*, charge -1, SMILES [H]N([*]([H])([H])[H])S(=O)(=O)[O-]
- 3'-phosphoadenylyl sulfate (MNXM1104555; chebi:58339), C10H11N5O13P2S, charge -4, SMILES NC1=NC=NC2=C1N=CN2[C@@H]1O[C@H](COP(=O)([O-])OS(=O)(=O)[O-])[C@@H](OP(=O)([O-])[O-])[C@H]1O
- a primary amine (MNXM730115; chebi:65296), H6N*, charge 1, SMILES [H][*]([H])([H])[N+]([H])([H])[H]
EC numbers: 2.8.2.3 (amine sulfotransferase)

The same reaction in each source database:
- Rhea 24136: a primary amine + 3'-phosphoadenylyl sulfate = a sulfamate + adenosine 3',5'-bisphosphate + 2 H(+)
